Cytotoxicity leading to renal tubular adenomas and carcinomas (in male rat)
Adverse outcome pathway 116, AOP-Wiki. Short name: Cytotoxicity- renal tubular adenoma/carcinoma

Abstract:
This putative adverse outcome pathway (AOP) outlines potential key events leading to a tumor outcome in standard carcinogenicity models. This information is based largely on modes of action described previously in cited literature sources and is intended as a resource template for AOP development and data organization. Presentation in this Wiki does not indicate EPA acceptance of a particular pathway for a given reference agent, only that the information has been proposed in some manner. In addition, this putative AOP relates to the model species indicated and does not directly address issues of human relevance.

Events in order:
1. Molecular initiating event: Increase, Cytotoxicity (tubular epithelial cells) [cellular level]
2. Key event: Increase, Regenerative cell proliferation (tubular epithelial cells) [cellular level]
3. Key event: Increase, Hyperplasia (tubular epithelial cells) [cellular level]
4. Adverse outcome: Increase, Adenomas/carcinomas (renal tubular) [tissue level]

Causal links:
- Increase, Cytotoxicity (tubular epithelial cells) leads to Increase, Regenerative cell proliferation (tubular epithelial cells) (adjacent)
- Increase, Regenerative cell proliferation (tubular epithelial cells) leads to Increase, Hyperplasia (tubular epithelial cells) (adjacent)
- Increase, Hyperplasia (tubular epithelial cells) leads to Increase, Adenomas/carcinomas (renal tubular) (adjacent)

Taxa (evidence): Rattus norvegicus
Sex: Male

References:
Golden, R. J., Holm, S. E., Robinson, D. E., Julkunen, P. H., & Reese, E. A. (1997). Chloroform mode of action: implications for cancer risk assessment. Regul Toxicol Pharmacol, 26(2), 142-155. doi: 10.1006/rtph.1997.1161